A human disease entry

[Pathogens]
  Human herpesvirus 4 (Epstein-Barr virus)

[Networks]
  Epstein-Barr virus (EBV) (nt06165)

The disease described above: Infectious mononucleosis
KEGG disease H00367
Also called: Epstein-Barr virus (EBV) infection
Category: Viral infectious disease

Epstein-Barr virus (EBV) is a common gammaherpesvirus whose initial infection manifests as infectious mononucleosis that is defined as a clinical triad of fever, pharyngitis, and adenopathy. EBV establishes a life-long asymptomatic infection in B cells and can contribute to oncogenesis including Burkitt's lymphoma, nasopharyngeal carcinoma, Hodgkin lymphoma, and post-transplant B cell lymphomas.

[Disease pathway maps]
  Epstein-Barr virus infection (hsa05169)

[Classification]
  Human diseases in ICD-11 classification > 01 Certain infectious or parasitic diseases > Certain other viral diseases > 1D81  Infectious mononucleosis
  Genome-based classification of infectious diseases > Viral infections > Infections caused by dsDNA viruses

[Cross-references]
  ICD-11: 1D81
  MeSH: D020031 D002051 D007244
  MedlinePlus: 000591

[References]
  Straus SE et al. NIH conference. Epstein-Barr virus infections: biology, pathogenesis, and management. Ann Intern Med 118:45-58 (1993) PMID:8380053
